Biotin biosynthesis in Rhodothermus marinus (strain ATCC 43812 / DSM 4252 / R-10) (Rhodothermus obamensis)

Class: Cofactor biosynthesis

Member: 3-oxopimeloyl-[acyl-carrier-protein] synthase, gene bioZ (Rmar_0105), UniProt D0MCQ4, EC 2.3.1.-
  malonyl-[ACP] + an acyl-CoA + H(+) = a 3-oxoacyl-[ACP] + CO2 + CoA [RHEA:44448] PMID:33154364
  glutaryl-CoA + malonyl-[ACP] + H(+) = 3-oxo-6-carboxyhexanoyl-[ACP] + CO2 + CoA [RHEA:67904] PMID:33154364
  Evidence for the pathway: experimental (PMID:33154364)
